microRNA: hsa-miR-6804-3p
Species: Homo sapiens
Database: miRTarBase
Content: experimentally tested microRNA to target interactions; genes are those of the organism named

Weak evidence from HITS-CLIP, PMID 19536157 (5):
- MTPN (myotrophin)
- AKR7A2 (aldo-keto reductase family 7 member A2)
- SIGLEC8 (sialic acid binding Ig like lectin 8)
- ARID3B (AT-rich interaction domain 3B)
- SRF (serum response factor)

Weak evidence from HITS-CLIP, PMID 23313552 (9):
- ZNF865 (zinc finger protein 865)
- CLPX (caseinolytic mitochondrial matrix peptidase chaperone subunit X)
- UBE2B (ubiquitin conjugating enzyme E2 B)
- TMED4 (transmembrane p24 trafficking protein 4)
- BRWD1 (bromodomain and WD repeat domain containing 1)
- PLEKHG2 (pleckstrin homology and RhoGEF domain containing G2)
- AGBL5 (AGBL carboxypeptidase 5)
- SSR2 (signal sequence receptor subunit 2)
- EMC8 (ER membrane protein complex subunit 8)

Weak evidence from HITS-CLIP, PMID 23824327 (16):
C8orf33, CCDC171, CISD3, DUXA, ENTPD5, FFAR4, FZD4, MRM3, MRPS16, MYO1H, OCIAD2, PAQR3, PDE4C, PLAAT3, PTCHD1, RPH3AL

Weak evidence from HITS-CLIP, PMID 24906430 (1):
BICD2

Weak evidence from HITS-CLIP, PMID 27418678 (3):
PHETA1, RAB3IP, TIGD5

Weak evidence from HITS-CLIP, PMID 28735896 (1):
- NKX6-3 (NK6 homeobox 3)

Weak evidence from PAR-CLIP, PMID 20371350 (4):
PPP1R16B ZBTB46 NAA30 PRRC2B

Weak evidence from PAR-CLIP, PMID 21572407 (8):
UGT2B10, PSMG1, MTHFD2, SELENOH, ZBTB43, EFCAB11, CD2AP, IBA57

Weak evidence from PAR-CLIP, PMID 22012620 (4):
ELAVL2, TM7SF3, SLC7A7, DST

Weak evidence from PAR-CLIP, PMID 22291592 (5):
CFAP410, TNFAIP2, GLDN, PRR14L, SLC7A5P2

Weak evidence from PAR-CLIP, PMID 23446348 (6):
- F2RL3 (F2R like thrombin or trypsin receptor 3)
- HOXB6 (homeobox B6)
- MIXL1 (Mix paired-like homeobox)
- NCAPG2 (non-SMC condensin II complex subunit G2)
- PARVG (parvin gamma)
- SOD2 (superoxide dismutase 2)

Weak evidence from PAR-CLIP, PMID 23592263 (3):
- NUFIP2 (nuclear FMR1 interacting protein 2)
- VGLL4 (vestigial like family member 4)
- VAV3 (vav guanine nucleotide exchange factor 3)

Weak evidence from PAR-CLIP, PMID 24398324 (1):
CCNT2

Weak evidence from PAR-CLIP, PMID 26701625 (3):
CDKN1A FBXO44 VPS37B
